Relations of Homo sapiens H3C13 in NCI Pathway Interaction Database, through Pathway Commons
The pairs below are inferred automatically from reactions and complexes. Any citations are for those, not for the pair itself.

H3C13 has its state changed by HDAC10 [PMID 8843877, 9139820, 9150135, 9150137, 9651585, 9790534 and 51 more]; HDAC9.